Relations of Homo sapiens BTBD8 in Comparative Toxicogenomics Database, through Pathway Commons
Gene-to-gene relations here were derived automatically, often by joining two papers through a shared chemical. They need not mean that one gene acts on the other.

BTBD8 has its expression controlled by ESR2 [PMID 20884965]; NOG [PMID 27188386].
BTBD8 has its state changed by ABCB1 [PMID 25728017, 28903495]; ALAD [PMID 16341691, 19515364, 20510440, 28903495, 30025905, 30081045]; ALDH2 [PMID 28212632, 28903495]; BACH1 [PMID 28903495, 36096218]; GCLM [PMID 25728017, 28903495]; GSTT1 [PMID 25728017, 28903495]; HECTD4 [PMID 28212632, 28903495]; MT2A [PMID 22005883, 28903495]; MYL2 [PMID 28212632, 28903495]; SLC11A2 [PMID 25483413, 28903495]; SLC4A7 [PMID 17687451, 28903495]; STIM1 [PMID 24953315, 28903495]; TRPC1 [PMID 24953315, 28903495]; VDR [PMID 19515364, 20692022, 23433214, 28903495].
BTBD8 is affected by (+)-catechin [PMID 24763279]; (-)-epigallocatechin 3-gallate [PMID 22079256]; 2-palmitoylglycerol [PMID 37199045]; Licochalcone B [PMID 33647349]; N(alpha)-methyl-L-tryptophan [PMID 31054353]; acrolein [PMID 32699268]; alpha-pinene [PMID 32699268]; aristolochic acid A [PMID 33212167]; bis(2-ethylhexyl) phthalate [PMID 31163220]; bisphenol A [PMID 29275510]; butanal [PMID 26079696]; cisplatin [PMID 27392435]; dorsomorphin [PMID 27188386]; genistein [PMID 20884965]; lead(0) [PMID 28903495]; leflunomide [PMID 28988120]; melphalan [PMID 22363485]; methylmercury chloride [PMID 23179753, 28001369]; nickel atom [PMID 25583101]; ozone [PMID 32699268]; paracetamol [PMID 22230336]; pentanal [PMID 26079696]; phenylmercury acetate [PMID 26272509, 27188386]; potassium chromate [PMID 22079256]; sunitinib [PMID 31533062].
BTBD8 is affected by trichostatin A [PMID 24935251, 26272509, 27188386]; valproic acid [PMID 23179753, 24383497, 26272509, 27188386, 28001369]; volatile organic compound [PMID 32699268].